Organism: Mus musculus
Source: CORUM 5.0

Subunits:
1. Cdh23
2. Ush1c

Complex: Cdh23-Ush1c complex